Transport reactions in an unnamed organism (part 3 of 3)
Subsystem of iRhto1108C (BioModels MODEL2408140001), a genome-scale metabolic model of an unnamed organism. It holds 643 reactions and 180 genes.
The model assigns no subsystems; reactions are grouped by the KEGG pathway of their KEGG reaction, so a group may be only a fragment of its pathway.

reaction | equation | compartment | EC | gene rule | PMID
H2O transport | H2O [cytoplasm] <-> H2O [Golgi membrane] | several | - | - | -
phosphate transport | phosphate [cytoplasm] <-> phosphate [Golgi membrane] | several | - | - | -
H+ transport | H+ [cytoplasm] <-> H+ [Golgi membrane] | several | - | - | -
carbon dioxide transport | carbon dioxide [cytoplasm] <-> carbon dioxide [Golgi membrane] | several | - | - | -
ATP transport | ATP [cytoplasm] <-> ATP [Golgi membrane] | several | - | - | -
ADP transport | ADP [cytoplasm] <-> ADP [Golgi membrane] | several | - | - | -
H2O transport | H2O [cytoplasm] <-> H2O [mitochondrial membrane] | several | - | - | -
carbon dioxide transport | carbon dioxide [cytoplasm] <-> carbon dioxide [mitochondrial membrane] | several | - | - | -
palmitoleoyl-CoA transport | palmitoleoyl-CoA [cytoplasm] <-> palmitoleoyl-CoA [mitochondrial membrane] | several | - | - | -
oleoyl-CoA transport | oleoyl-CoA [cytoplasm] <-> oleoyl-CoA [mitochondrial membrane] | several | - | - | -
coenzyme A transport | coenzyme A [mitochondrial membrane] <-> coenzyme A [cytoplasm] | several | - | - | -
zymosteryl palmitoleate transport | zymosteryl palmitoleate [endoplasmic reticulum membrane] <-> zymosteryl palmitoleate [lipid particle] | several | - | - | -
zymosteryl oleate transport | zymosteryl oleate [endoplasmic reticulum membrane] <-> zymosteryl oleate [lipid particle] | several | - | - | -
cerotic acid transport | cerotic acid [cell envelope] <-> cerotic acid [endoplasmic reticulum membrane] | several | - | - | -
cerotic acid transport | cerotic acid [endoplasmic reticulum membrane] <-> cerotic acid [lipid particle] | several | - | - | -
cerotic acid transport | cerotic acid [endoplasmic reticulum membrane] <-> cerotic acid [endoplasmic reticulum] | several | - | - | -
tetracosanoate transport | cerotic acid [cytoplasm] <-> cerotic acid [endoplasmic reticulum membrane] | several | - | - | -
zymosteryl palmitoleate transport | zymosteryl palmitoleate [endoplasmic reticulum membrane] <-> zymosteryl palmitoleate [cell envelope] | several | - | - | -
zymosteryl oleate transport | zymosteryl oleate [endoplasmic reticulum membrane] <-> zymosteryl oleate [cell envelope] | several | - | - | -
phosphate transport | phosphate [endoplasmic reticulum] -> phosphate [endoplasmic reticulum membrane] | several | - | - | -
H+ transport | H+ [mitochondrion] <-> H+ [mitochondrial membrane] | several | - | - | -
CMP transport | CMP [mitochondrion] <-> CMP [mitochondrial membrane] | several | - | - | -
phosphate transport | phosphate [mitochondrion] <-> phosphate [mitochondrial membrane] | several | - | - | -
diphosphate transport | diphosphate [mitochondrion] <-> diphosphate [mitochondrial membrane] | several | - | - | -
14-demethyllanosterol transport | 14-demethyllanosterol [extracellular] <-> 14-demethyllanosterol [cytoplasm] | several | - | - | -
ergosta-5,7,22,24(28)-tetraen-3beta-ol transport | ergosta-5,7,22,24(28)-tetraen-3beta-ol [extracellular] <-> ergosta-5,7,22,24(28)-tetraen-3beta-ol [cytoplasm] | several | - | - | -
ergosta-5,6,22,24,(28)-tetraen-3beta-ol transport | ergosta-5,7,22,24(28)-tetraen-3beta-ol [cytoplasm] <-> ergosta-5,7,22,24(28)-tetraen-3beta-ol [endoplasmic reticulum] | several | - | - | -
heme a transport | heme a [mitochondrion] <-> heme a [cytoplasm] | several | - | - | -
D-fructose transport | D-fructose [extracellular] + H+ [extracellular] -> D-fructose [cytoplasm] + H+ [cytoplasm] | several | - | HXT13,HXT10 or STL1,HXT5 or GAL2,HXT2 or STL3_rt or STL4_rt or STL5_rt or HXT_1_rt | -
D-mannose transport | H+ [extracellular] + D-mannose [extracellular] -> H+ [cytoplasm] + D-mannose [cytoplasm] | several | - | HXT13,HXT10 or STL1,HXT5 or GAL2,HXT2 or STL3_rt or STL4_rt or STL5_rt or HXT_1_rt | -
D-Mannose transport | D-mannose [cytoplasm] <-> D-mannose [Golgi] | several | - | - | -
lanosterol transport | lanosterol [extracellular] <-> lanosterol [cytoplasm] | several | - | SNQ2 | -
lanosterol transport | lanosterol [cytoplasm] <-> lanosterol [endoplasmic reticulum membrane] | several | - | - | -
lanosterol transport | lanosterol [endoplasmic reticulum membrane] <-> lanosterol [lipid particle] | several | - | - | -
episterol transport | episterol [extracellular] <-> episterol [cytoplasm] | several | - | SNQ2 | -
episterol transport | episterol [cytoplasm] <-> episterol [endoplasmic reticulum membrane] | several | - | - | -
episterol transport | episterol [endoplasmic reticulum membrane] <-> episterol [lipid particle] | several | - | - | -
potassium transport | H+ [cytoplasm] + Potassium ion [mitochondrion] <-> H+ [mitochondrion] + Potassium ion [cytoplasm] | several | - | YLH47 | -
Sphingoid transport | Sphingoid [extracellular] <-> Sphingoid [cytoplasm] | several | - | NCR1 | -
diacylglycerol-3-phosphate transport via ABC system | 1,2-diacyl-sn-glycerol 3-phosphate [mitochondrion] + ATP [mitochondrion] + H2O [mitochondrion] <-> 1,2-diacyl-sn-glycerol 3-phosphate [cytoplasm] + ADP [mitochondrion] + H+ [mitochondrion] + phosphate [mitochondrion] | several | - | DNF1,DRS2 or DRS2 | -
phosphatidylethanolamine transport via ABC system | ATP [mitochondrion] + H2O [mitochondrion] + phosphatidylethanolamine [mitochondrion] <-> ADP [mitochondrion] + H+ [mitochondrion] + phosphatidylethanolamine [cytoplasm] + phosphate [mitochondrion] | several | - | DNF1,DRS2 or DRS2 | -
NADPH oxidase | H+ [cytoplasm] + NADPH [cytoplasm] + oxygen [extracellular] -> hydrogen peroxide [extracellular] + NADP(+) [cytoplasm] | several | 1.6.3.1, 1.6.3.3 | rt4914 | 18420576
NADP(+) transport | NADP(+) [cytoplasm] <-> NADP(+) [endoplasmic reticulum] | several | - | - | -
NADP(+) transport | NADP(+) [cytoplasm] <-> NADP(+) [endoplasmic reticulum membrane] | several | - | - | -
NADP(+) transport, cytoplasm-lipid particle | NADP(+) [cytoplasm] <-> NADP(+) [lipid particle] | several | - | - | -
NADP(+) transport | NADP(+) [cytoplasm] <-> NADP(+) [peroxisome] | several | - | - | -
quinate transport | Quinate [extracellular] <-> Quinate [cytoplasm] | several | - | QUINP1_rt or QUINP2_rt or QUINP3_rt | -
phosphatidylglycerol transport via ABC system | ATP [mitochondrion] + H2O [mitochondrion] + Phosphatidylglycerol [mitochondrion] <-> ADP [mitochondrion] + H+ [cytoplasm] + Phosphatidylglycerol [cytoplasm] + phosphate [mitochondrion] | several | - | DNF1,DRS2 or DRS2 | -
glucose:H+ symporter | beta-D-Glucose [extracellular] + H+ [extracellular] <-> beta-D-Glucose [cytoplasm] + H+ [cytoplasm] | several | - | GAL2,HXT7 | -
acetate transport | acetate [cytoplasm] <-> acetate [mitochondrion] | several | - | ATO2 | -
chlorine transport | Cl- [extracellular] <-> Cl- [cytoplasm] | several | - | GEF1 | -
gluconate:proton symport | D-gluconate [extracellular] + H+ [extracellular] <-> D-gluconate [cytoplasm] + H+ [cytoplasm] | several | - | MCH1 | -
ferric-chelate reductase | 2 Fe3+ [extracellular] + NADH [cytoplasm] -> 2 iron [extracellular] + H+ [cytoplasm] + NAD [cytoplasm] | several | 1.16.1.7 | FRE7,FRE6 | - Closed in the default model.
iron (II) transport | iron [extracellular] -> iron [cytoplasm] | several | - | FET4 or FET3 | -
iron (II) transport | iron [cytoplasm] -> iron [mitochondrion] | several | - | - | -
nitrate transport | Nitrate [extracellular] <-> Nitrate [cytoplasm] | several | - | rt4068 | -
acetyl-CoA transport, ER | acetyl-CoA [cytoplasm] <-> acetyl-CoA [endoplasmic reticulum] | several | - | rt2578 | -
phenylacetate transport | phenylacetate [cytoplasm] <-> phenylacetate [peroxisome] | several | - | - | -
arachidate transport | arachidate [extracellular] <-> arachidate [cytoplasm] | several | - | FAT1 and FAA1 | -
arachidate transport | arachidate [cytoplasm] <-> arachidate [endoplasmic reticulum membrane] | several | - | - | -
NADH:ubiquinone oxidoreductase (complex I) | 5 H+ [mitochondrion] + NADH [mitochondrion] + ubiquinone-9 [mitochondrion] -> 4 H+ [cytoplasm] + NAD [mitochondrion] + ubiquinol-9 [mitochondrion] | several | 1.6.5.3 | NUAM_rt and NUBM_rt and NUCM_rt and NUKM_rt and NUIM_rt and NUGM_rt and NUHM_rt and (NAD5 or NAD5 or NAD5) and NAD4 and NAD6 and NAD2 and NAD3 and (NAD1 or NAD1) and NAD4L and (TRUE or NUML_rt or NUPM_rt or NB5M_rt or NB4M_rt or NI9M_rt or NESM_rt or NUEM_rt or NDE2) | -
taurcholate via ABC system | ATP [cytoplasm] + H2O [cytoplasm] + taurocholic acid [cytoplasm] -> ADP [cytoplasm] + H+ [cytoplasm] + phosphate [cytoplasm] + taurocholic acid [vacuole] | several | - | YBT1,VMR1 or YBT2_rt or YBT3_rt or YBT4_rt | -
acetate transport | acetate [cytoplasm] <-> acetate [extracellular] | several | - | ATO2,ADY2 | -
Dolichyl diphosphate transport | Dolichyl diphosphate [lipid particle] <-> Dolichyl diphosphate [cytoplasm] | several | - | - | -
Dolichyl diphosphate transport | Dolichyl diphosphate [cytoplasm] <-> Dolichyl diphosphate [endoplasmic reticulum] | several | - | - | -
G00006t_c_r | (GlcNAc)2 (Man)5 (PP-Dol)1 [cytoplasm] <-> (GlcNAc)2 (Man)5 (PP-Dol)1 [endoplasmic reticulum] | several | - | - | -
G00011t_g_r | (GlcNAc)2 (Man)9 (Asn)1 [Golgi] <-> (GlcNAc)2 (Man)9 (Asn)1 [endoplasmic reticulum] | several | - | - | -
G13027t_g_r | (Man)1 (Ser/Thr)1 [Golgi] <-> (Man)1 (Ser/Thr)1 [endoplasmic reticulum] | several | - | - | -
NAD transport | NAD [extracellular] -> NAD [cytoplasm] | several | - | - | -
NADP transport | NADP(+) [extracellular] -> NADP(+) [cytoplasm] | several | - | - | -
Pyridoxal 5'-phosphate transport | pyridoxal 5'-phosphate [extracellular] -> pyridoxal 5'-phosphate [cytoplasm] | several | - | - | -
Ubiquinol transport | ubiquinol-9 [extracellular] -> ubiquinol-9 [cytoplasm] | several | - | - | -
Ubiquinol transport | ubiquinol-9 [mitochondrion] -> ubiquinol-9 [cytoplasm] | several | - | - | -
Ca2+ transport | Calcium ion [extracellular] -> Calcium ion [cytoplasm] | several | 3.6.3.8 | - | -
Co2+ transport | Cobalt(II) ion [extracellular] -> Cobalt(II) ion [cytoplasm] | several | - | - | -
Cu2+ transport | Copper(II) ion [extracellular] -> Copper(II) ion [cytoplasm] | several | - | - | -
K+ transport | Potassium ion [extracellular] -> Potassium ion [cytoplasm] | several | - | - | -
Mg2+ transport | Magnesium ion [extracellular] -> Magnesium ion [cytoplasm] | several | - | - | -
Mn2+ transport | Manganese(II) ion [extracellular] -> Manganese(II) ion [cytoplasm] | several | - | - | -
Molybdate transport | Molybdate [extracellular] -> Molybdate [cytoplasm] | several | - | - | -
Ni2+ transport | Nickel(II) ion [extracellular] -> Nickel(II) ion [cytoplasm] | several | - | - | -
Zn2+ transport | Zinc(II) ion [extracellular] -> Zinc(II) ion [cytoplasm] | several | - | - | -
Inositolphosphotransferase | Mannosylinositol phosphorylceramide [Golgi] + 1-Phosphatidyl-1D-myo-inositol [Golgi membrane] -> Diacylglycerol [Golgi membrane] + Inositol phosphomannosylinositol phosphoceramide [Golgi] | several | 2.-.-.- | IPT1_rt | -
Diacylglycerol transport | Diacylglycerol [Golgi membrane] <-> Diacylglycerol [endoplasmic reticulum membrane] | several | - | - | -
Diacylglycerol transport | Diacylglycerol [cytoplasm] <-> Diacylglycerol [endoplasmic reticulum membrane] | several | - | - | -
M(IP)2C transport | Inositol phosphomannosylinositol phosphoceramide [Golgi] <-> Inositol phosphomannosylinositol phosphoceramide [endoplasmic reticulum] | several | - | - | -
Phosphatidate transport | Phosphatidate [Golgi membrane] <-> Phosphatidate [endoplasmic reticulum membrane] | several | - | - | -
Phosphatidate transport | Phosphatidate [lipid particle] <-> Phosphatidate [endoplasmic reticulum membrane] | several | - | - | -
Phosphatidate transport | Phosphatidate [mitochondrial membrane] <-> Phosphatidate [endoplasmic reticulum membrane] | several | - | - | -
Phosphatidate transport | Phosphatidate [endoplasmic reticulum membrane] <-> Phosphatidate [vacuolar membrane] | several | - | - | -
Phosphatidate transport | Phosphatidate [cell envelope] <-> Phosphatidate [endoplasmic reticulum membrane] | several | - | - | -
Diacylglycerol transport | Diacylglycerol [cytoplasm] <-> Diacylglycerol [lipid particle] | several | - | - | -
Diacylglycerol transport | Diacylglycerol [cytoplasm] <-> Diacylglycerol [mitochondrial membrane] | several | - | - | -
Diacylglycerol transport | Diacylglycerol [cytoplasm] <-> Diacylglycerol [nucleus] | several | - | - | -
Triacylglycerol transport | Triacylglycerol [cytoplasm] <-> Triacylglycerol [endoplasmic reticulum membrane] | several | - | - | -
Triacylglycerol transport | Triacylglycerol [lipid particle] <-> Triacylglycerol [endoplasmic reticulum membrane] | several | - | - | -
1-Acylglycerophosphoethanolamine transport | 1-Acyl-sn-glycero-3-phosphoethanolamine [lipid particle] <-> 1-Acyl-sn-glycero-3-phosphoethanolamine [endoplasmic reticulum membrane] | several | - | - | -
1-Acylglycerophosphocholine transport | 1-Acyl-sn-glycero-3-phosphocholine [lipid particle] <-> 1-Acyl-sn-glycero-3-phosphocholine [endoplasmic reticulum membrane] | several | - | - | -
Phosphatidylserine transport | Phosphatidyl-L-serine [cytoplasm] <-> Phosphatidyl-L-serine [mitochondrion] | several | - | DNF1,DRS2 or DRS2 | -
Phosphatidylserine transport | Phosphatidyl-L-serine [cytoplasm] <-> Phosphatidyl-L-serine [endoplasmic reticulum membrane] | several | - | - | -
Phosphatidylserine transport | Phosphatidyl-L-serine [cell envelope] <-> Phosphatidyl-L-serine [endoplasmic reticulum membrane] | several | - | - | -
Phosphatidylserine transport | Phosphatidyl-L-serine [mitochondrial membrane] <-> Phosphatidyl-L-serine [endoplasmic reticulum membrane] | several | - | - | -
Phosphatidylserine transport | Phosphatidyl-L-serine [Golgi membrane] <-> Phosphatidyl-L-serine [endoplasmic reticulum membrane] | several | - | - | -
Phosphatidylserine transport | Phosphatidyl-L-serine [endoplasmic reticulum membrane] <-> Phosphatidyl-L-serine [vacuolar membrane] | several | - | - | -
Phosphatidylinositol transport | 1-Phosphatidyl-1D-myo-inositol [cytoplasm] <-> 1-Phosphatidyl-1D-myo-inositol [endoplasmic reticulum membrane] | several | - | - | -
Phosphatidylinositol transport | 1-Phosphatidyl-1D-myo-inositol [cell envelope] <-> 1-Phosphatidyl-1D-myo-inositol [endoplasmic reticulum membrane] | several | - | - | -
Phosphatidylinositol transport | 1-Phosphatidyl-1D-myo-inositol [endoplasmic reticulum membrane] <-> 1-Phosphatidyl-1D-myo-inositol [vacuolar membrane] | several | - | - | -
Phosphatidylinositol transport | 1-Phosphatidyl-1D-myo-inositol [Golgi membrane] <-> 1-Phosphatidyl-1D-myo-inositol [endoplasmic reticulum membrane] | several | - | - | -
Phosphatidylinositol transport | 1-Phosphatidyl-1D-myo-inositol [nucleus] <-> 1-Phosphatidyl-1D-myo-inositol [endoplasmic reticulum membrane] | several | - | - | -
Ceramide transport | Ceramide [endoplasmic reticulum] <-> Ceramide [Golgi] | several | - | - | -
IPC synthase | Ceramide [Golgi] + 1-Phosphatidyl-1D-myo-inositol [Golgi membrane] -> Diacylglycerol [Golgi membrane] + Inositol-P-ceramide [Golgi] | several | 2.-.-.- | AUR1 | -
IPC transport | Inositol-P-ceramide [Golgi] <-> Inositol-P-ceramide [endoplasmic reticulum] | several | - | - | -
Phosphatidylcholine transport | Phosphatidylcholine [lipid particle] <-> Phosphatidylcholine [endoplasmic reticulum membrane] | several | - | - | -
Phosphatidylcholine transport | Phosphatidylcholine [cell envelope] <-> Phosphatidylcholine [endoplasmic reticulum membrane] | several | - | - | -
Phosphatidylcholine transport | Phosphatidylcholine [mitochondrial membrane] <-> Phosphatidylcholine [endoplasmic reticulum membrane] | several | - | - | -
Phosphatidylcholine transport | Phosphatidylcholine [cytoplasm] <-> Phosphatidylcholine [endoplasmic reticulum membrane] | several | - | - | -
Phosphatidylethanolamine transport | Phosphatidylethanolamine [lipid particle] <-> Phosphatidylethanolamine [endoplasmic reticulum membrane] | several | - | - | -
Phosphatidylethanolamine transport | Phosphatidylethanolamine [Golgi membrane] <-> Phosphatidylethanolamine [endoplasmic reticulum membrane] | several | - | - | -
Phosphatidylethanolamine transport | Phosphatidylethanolamine [cytoplasm] <-> Phosphatidylethanolamine [endoplasmic reticulum membrane] | several | - | - | -
Phosphatidylethanolamine transport | Phosphatidylethanolamine [cell envelope] <-> Phosphatidylethanolamine [endoplasmic reticulum membrane] | several | - | - | -
Phosphatidylethanolamine transport | Phosphatidylethanolamine [mitochondrial membrane] <-> Phosphatidylethanolamine [endoplasmic reticulum membrane] | several | - | - | -
Phosphatidylethanolamine transport | Phosphatidylethanolamine [endoplasmic reticulum membrane] <-> Phosphatidylethanolamine [vacuolar membrane] | several | - | - | -
PI-4-P transport | 1-Phosphatidyl-1D-myo-inositol 4-phosphate [cytoplasm] <-> 1-Phosphatidyl-1D-myo-inositol 4-phosphate [cell envelope] | several | - | - | -
PI-4-P transport | 1-Phosphatidyl-1D-myo-inositol 4-phosphate [cell envelope] <-> 1-Phosphatidyl-1D-myo-inositol 4-phosphate [endoplasmic reticulum membrane] | several | - | - | -
PI-4,5-P transport | 1-Phosphatidyl-1D-myo-inositol 4,5-bisphosphate [cytoplasm] <-> 1-Phosphatidyl-1D-myo-inositol 4,5-bisphosphate [nucleus] | several | - | - | -
PI-4,5-P transport | 1-Phosphatidyl-1D-myo-inositol 4,5-bisphosphate [cytoplasm] <-> 1-Phosphatidyl-1D-myo-inositol 4,5-bisphosphate [cell envelope] | several | - | - | -
PI-4,5-P transport | 1-Phosphatidyl-1D-myo-inositol 4,5-bisphosphate [cell envelope] <-> 1-Phosphatidyl-1D-myo-inositol 4,5-bisphosphate [endoplasmic reticulum membrane] | several | - | - | -
PI-3-P transport | 1-Phosphatidyl-1D-myo-inositol 3-phosphate [Golgi membrane] <-> 1-Phosphatidyl-1D-myo-inositol 3-phosphate [vacuolar membrane] | several | - | - | -
PI-3-P transport | 1-Phosphatidyl-1D-myo-inositol 3-phosphate [endoplasmic reticulum membrane] <-> 1-Phosphatidyl-1D-myo-inositol 3-phosphate [vacuolar membrane] | several | - | - | -
PI-3,5-P transport | 1-Phosphatidyl-1D-myo-inositol 3,5-bisphosphate [cytoplasm] <-> 1-Phosphatidyl-1D-myo-inositol 3,5-bisphosphate [vacuolar membrane] | several | - | - | -
PI-3,5-P transport | 1-Phosphatidyl-1D-myo-inositol 3,5-bisphosphate [cell envelope] <-> 1-Phosphatidyl-1D-myo-inositol 3,5-bisphosphate [vacuolar membrane] | several | - | - | -
MIPC transport | Mannosylinositol phosphorylceramide [Golgi] <-> Mannosylinositol phosphorylceramide [endoplasmic reticulum] | several | - | - | -
Ergosterol ester transport | ergosterol ester [lipid particle] <-> ergosterol ester [endoplasmic reticulum membrane] | several | - | - | -
Ergosterol ester transport | ergosterol ester [cytoplasm] <-> ergosterol ester [endoplasmic reticulum membrane] | several | - | - | -
Farnesyl diphosphate transport | farnesyl diphosphate [lipid particle] <-> farnesyl diphosphate [cytoplasm] | several | - | - | -
farnesyl diphosphate transport | farnesyl diphosphate [cytoplasm] <-> farnesyl diphosphate [mitochondrion] | several | - | - | -
Isopentenyl diphosphate transport | isopentenyl diphosphate [lipid particle] <-> isopentenyl diphosphate [cytoplasm] | several | - | - | -
isopentenyl diphosphate transport | isopentenyl diphosphate [cytoplasm] <-> isopentenyl diphosphate [mitochondrion] | several | - | - | -
PE transport | Phosphatidylethanolamine [cytoplasm] <-> Phosphatidylethanolamine [endoplasmic reticulum] | several | - | - | -
DAG transport | Diacylglycerol [cytoplasm] <-> Diacylglycerol [endoplasmic reticulum] | several | - | - | -
Dolichyl beta-D-glucosyl phosphate transport | Dolichyl beta-D-glucosyl phosphate [endoplasmic reticulum] <-> Dolichyl beta-D-glucosyl phosphate [cytoplasm] | several | - | - | -
linoleoyl-CoA transport | linoleoyl-CoA [cytoplasm] <-> linoleoyl-CoA [endoplasmic reticulum membrane] | several | - | - | -
linoleoyl-CoA transport | linoleoyl-CoA [cytoplasm] <-> linoleoyl-CoA [lipid particle] | several | - | - | -
linoleate transport | linoleate [cytoplasm] <-> linoleate [lipid particle] | several | - | - | -
linolenoyl-CoA transport | alpha-linolenoyl-CoA [cytoplasm] <-> alpha-linolenoyl-CoA [endoplasmic reticulum membrane] | several | - | - | -
linolenoyl-CoA transport | alpha-linolenoyl-CoA [cytoplasm] <-> alpha-linolenoyl-CoA [lipid particle] | several | - | - | -
linolenate transport | alpha-linolenate [cytoplasm] <-> alpha-linolenate [lipid particle] | several | - | - | -
Fe3+ transport | Fe3+ [extracellular] -> Fe3+ [cytoplasm] | several | - | FTR1 and FET3 | -
nonaprenyl diphosphate transport | nonaprenyl diphosphate [cytoplasm] <-> nonaprenyl diphosphate [lipid particle] | several | - | - | -
nonaprenyl diphosphate transport | nonaprenyl diphosphate [cytoplasm] <-> nonaprenyl diphosphate [mitochondrion] | several | - | - | -
S-adenosyl-L-methionine transport | S-adenosyl-L-methionine [cytoplasm] <-> S-adenosyl-L-methionine [extracellular] | several | - | - | -
D-Arabinitol transport | D-Arabinitol [cytoplasm] -> D-Arabinitol [extracellular] | several | - | - | -
thiamine transport | H+ [extracellular] + thiamine [extracellular] -> H+ [cytoplasm] + thiamine [cytoplasm] | several | - | unknown gene | -
L-threonine transport | H+ [extracellular] + L-threonine [extracellular] <-> H+ [cytoplasm] + L-threonine [cytoplasm] | several | - | GAP1 | -
threonine transport | L-threonine [cytoplasm] -> L-threonine [mitochondrion] | several | - | - | -
Fatty acid (from lipid) transport | Fatty acid (from lipid) [cytoplasm] <-> Fatty acid (from lipid) [lipid particle] | several | - | - | -
Fatty acid (from lipid) transport | Fatty acid (from lipid) [cytoplasm] <-> Fatty acid (from lipid) [mitochondrion] | several | - | - | -
Fatty acid (from lipid) transport | Fatty acid (from lipid) [cytoplasm] <-> Fatty acid (from lipid) [cell envelope] | several | - | - | -
Fatty acid (from lipid) transport | Fatty acid (from lipid) [cytoplasm] <-> Fatty acid (from lipid) [endoplasmic reticulum membrane] | several | - | - | -
Fatty acid (from lipid) transport | Fatty acid (from lipid) [cytoplasm] <-> Fatty acid (from lipid) [mitochondrial membrane] | several | - | - | -
Docosanoate transport | docosanoate [cytoplasm] <-> docosanoate [lipid particle] | several | - | - | -
Tetracosanoate transport | tetracosanoate [cytoplasm] <-> tetracosanoate [lipid particle] | several | - | - | -
Triacylglycerol transport | Triacylglycerol [cytoplasm] <-> Triacylglycerol [mitochondrion] | several | - | - | -
Docosanoate transport | docosanoate [cytoplasm] <-> docosanoate [extracellular] | several | - | - | -
Tetracosanoate transport | tetracosanoate [cytoplasm] <-> tetracosanoate [extracellular] | several | - | - | -
fatty acyl-CoA transport via ABC system (C18:2) | ATP [cytoplasm] + H2O [cytoplasm] + linoleoyl-CoA [cytoplasm] -> ADP [cytoplasm] + H+ [cytoplasm] + linoleoyl-CoA [peroxisome] + phosphate [cytoplasm] | several | - | PXA2 and PXA1 | -
fatty acyl-CoA transport via ABC system (C18:3) | ATP [cytoplasm] + H2O [cytoplasm] + alpha-linolenoyl-CoA [cytoplasm] -> ADP [cytoplasm] + H+ [cytoplasm] + alpha-linolenoyl-CoA [peroxisome] + phosphate [cytoplasm] | several | - | PXA2 and PXA1 | -
glycerol transport | glycerol [mitochondrion] -> glycerol [cytoplasm] | several | - | - | -
carnitine C12:0 transport | dodecanoyl-carnitine [peroxisome] -> lauroyl-L-carnitine [cytoplasm] | several | - | rt7415 | -
carnitine C12:0 transport via mitochondrial carrier protein | lauroyl-L-carnitine [cytoplasm] -> lauroyl-L-carnitine [mitochondrion] | several | - | CRC1 | -
docosanoate transport | docosanoate [cytoplasm] <-> docosanoate [endoplasmic reticulum membrane] | several | - | - | -
tetracosanoate transport | tetracosanoate [cytoplasm] <-> tetracosanoate [endoplasmic reticulum membrane] | several | - | - | -
cerotic acid transport | cerotic acid [cytoplasm] <-> cerotic acid [extracellular] | several | - | - | -
FAD transport | FAD [cytoplasm] -> FAD [mitochondrion] | several | - | FLX1 | -
carnitine C4:0 transport | butanoyl-L-carnitine [peroxisome] -> butanoyl-L-carnitine [cytoplasm] | several | - | rt7415 | -
carnitine C4:0 transport via mitochondrial carrier protein | butanoyl-L-carnitine [cytoplasm] -> butanoyl-L-carnitine [mitochondrion] | several | - | CRC1 | -
carnitine C6:0 transport | hexanoyl-L-carnitine [peroxisome] -> hexanoyl-L-carnitine [cytoplasm] | several | - | rt7415 | -
carnitine C6:0 transport via mitochondrial carrier protein | hexanoyl-L-carnitine [cytoplasm] -> hexanoyl-L-carnitine [mitochondrion] | several | - | CRC1 | -
carnitine C8:0 transport | octanoyl-L-carnitine [peroxisome] -> octanoyl-L-carnitine [cytoplasm] | several | - | rt7415 | -
carnitine C8:0 transport via mitochondrial carrier protein | octanoyl-L-carnitine [cytoplasm] -> octanoyl-L-carnitine [mitochondrion] | several | - | CRC1 | -
carnitine C10:0 transport | decanoyl-L-carnitine [peroxisome] -> decanoyl-L-carnitine [cytoplasm] | several | - | rt7415 | -
carnitine C10:0 transport via mitochondrial carrier protein | decanoyl-L-carnitine [cytoplasm] -> decanoyl-L-carnitine [mitochondrion] | several | - | CRC1 | -
NADPH transport | NADPH [cytoplasm] <-> NADPH [peroxisome] | several | - | - | -
propionate transport | propionate (n-C3:0) [cytoplasm] <-> propionate (n-C3:0) [mitochondrion] | several | - | - | -
propionate transport | propionate (n-C3:0) [cytoplasm] <-> propionate (n-C3:0) [extracellular] | several | - | - | -
glycerol-3-phosphate shuttle | glycerol 3-phosphate [cytoplasm] <-> glycerol 3-phosphate [peroxisome] | several | - | - | -
potassium transport | H+ [extracellular] + Potassium ion [extracellular] -> H+ [cytoplasm] + Potassium ion [cytoplasm] | several | - | NHX1 | -
electron transfer flavoprotein-ubiquinone oxidoreductase | FADH2 [cytoplasm] + ubiquinone-9 [mitochondrion] -> FAD [cytoplasm] + H+ [cytoplasm] + ubiquinol-9 [mitochondrion] | several | - | CIR2 and AIM45 and CIR1 | -
L-asparagine transport | L-asparagine [cytoplasm] + H+ [vacuole] -> L-asparagine [vacuole] + H+ [cytoplasm] | several | - | AVT1 | -
L-aspartate transport | L-asparagine [vacuole] + H+ [vacuole] -> L-asparagine [cytoplasm] + H+ [cytoplasm] | several | - | AVT3 | - Closed in the default model.
asparagine transport | L-asparagine [cytoplasm] -> L-asparagine [mitochondrion] | several | - | - | -
L-glutamine transport | L-glutamine [cytoplasm] + H+ [vacuole] -> L-glutamine [vacuole] + H+ [cytoplasm] | several | - | AVT1 | -
L-glutamine transport | L-glutamine [vacuole] + H+ [vacuole] -> L-glutamine [cytoplasm] + H+ [cytoplasm] | several | - | AVT3 | - Closed in the default model.
L-glutamine transport | L-glutamine [cytoplasm] <-> L-glutamine [nucleus] | several | - | - | -
L-leucine transport | L-leucine [cytoplasm] -> L-leucine [vacuole] | several | - | ATG22 | -
L-leucine transport | H+ [vacuole] + L-leucine [vacuole] -> H+ [cytoplasm] + L-leucine [cytoplasm] | several | - | AVT3 | - Closed in the default model.
L-leucine transport | H+ [vacuole] + L-leucine [cytoplasm] -> H+ [cytoplasm] + L-leucine [vacuole] | several | - | AVT1 | -
L-tyrosine transport | L-tyrosine [cytoplasm] -> L-tyrosine [vacuole] | several | - | ATG22 | -
L-tyrosine transport | H+ [vacuole] + L-tyrosine [vacuole] -> H+ [cytoplasm] + L-tyrosine [cytoplasm] | several | - | AVT3 | - Closed in the default model.
L-tyrosine transport | H+ [vacuole] + L-tyrosine [cytoplasm] -> H+ [cytoplasm] + L-tyrosine [vacuole] | several | - | VBA5,VBA2 or AVT1 | -
tyrosine transport | L-tyrosine [cytoplasm] -> L-tyrosine [mitochondrion] | several | - | - | -
tyrosine transport | L-tyrosine [cytoplasm] <-> L-tyrosine [peroxisome] | several | - | - | -
ubiquinol:ferricytochrome c reductase | 2 ferricytochrome c [mitochondrion] + 2 H+ [mitochondrion] + ubiquinol-9 [mitochondrion] -> 2 ferrocytochrome c [mitochondrion] + 4 H+ [cytoplasm] + ubiquinone-9 [mitochondrion] | several | 1.10.2.2 | (COB or COB or COB) and MAS1 and QCR7 and RIP1 and QCR6 and QCR9 and QCR10 and QCR8 and CYT1 and QCR2 and CYC7 | -
ferrocytochrome-c:oxygen oxidoreductase | 4 ferrocytochrome c [mitochondrion] + 8 H+ [mitochondrion] + oxygen [mitochondrion] -> 4 ferricytochrome c [mitochondrion] + 2 H2O [mitochondrion] + 4 H+ [cytoplasm] | several | 1.7.2.1 | (COX1 or COX1) and COX2 and (COX3 or COX3) and (((COX9_1_rt or COX9_2_rt) and COX4 and rt3417 and COX7_rt and (COX8_2_rt or COX8) and COX12 and COX13 and CYC7 and COX5B and COX6) or (COX9_1_rt and COX23 and rt2577 and COX18 and COX16 and COX11)) | -